CCDC103 (Homo sapiens): relations recorded in Comparative Toxicogenomics Database
This database curates links between chemicals and genes. Its gene-to-gene pairs are inferred by rule, often only because both genes are linked to the same chemical, so the cited papers may not show a direct effect.

CCDC103 has its expression controlled by INS [PMID 28628672].
CCDC103 is affected by (-)-epigallocatechin 3-gallate [PMID 22079256]; 17beta-estradiol [PMID 31614463]; 3-isobutyl-1-methyl-7H-xanthine [PMID 28628672]; bis(2-ethylhexyl) phthalate [PMID 31163220]; bisphenol A [PMID 28628672]; bisphenol F [PMID 28628672]; cisplatin [PMID 27392435]; dexamethasone [PMID 28628672]; indometacin [PMID 28628672]; iron dichloride [PMID 35984750]; potassium chromate [PMID 22079256]; propanal [PMID 26079696]; tebuconazole [PMID 30458266]; urethane [PMID 28818685].